methylerythritol phosphate pathway II

Organism: Arabidopsis thaliana
Source: AraCyc 15.0

Reactions in order:
1. H+ + pyruvate + D-glyceraldehyde 3-phosphate => 1-deoxy-D-xylulose 5-phosphate + CO2 (EC 2.2.1.7; DXS-RXN)
   enzyme: 1-deoxy-D-xylulose-5-phosphate synthase, encoded by AT5G11380.1; evidence: author statement, computational, PMID 12777052
   enzyme: 1-deoxy-D-xylulose 5-phosphate synthase, encoded by CLA1 (AT4G15560.1); evidence: experimental, PMID 10982425
   enzyme: 1-deoxyxylulose-5-phosphate synthase, encoded by AT3G21500.3; evidence: computational
2. 1-deoxy-D-xylulose 5-phosphate + NADPH + H+ => 2-C-methyl-D-erythritol 4-phosphate + NADP+ (EC 1.1.1.267; DXPREDISOM-RXN)
   enzyme: 1-deoxy-D-xylulose 5-phosphate reductoisomerase, encoded by DXR (AT5G62790.2); located in chloroplast; evidence: experimental, PMID 12177470
3. H+ + 2-C-methyl-D-erythritol 4-phosphate + CTP => 4-(cytidine 5'-diphospho)-2-C-methyl-D-erythritol + diphosphate (EC 2.7.7.60; 2.7.7.60-RXN)
   enzyme: 4-diphosphocytidyl-2C-methyl-D-erythritol synthase, encoded by AT2G02497.1; evidence: computational
   enzyme: 4-diphosphocytidyl-2C-methyl-D-erythritol synthase, encoded by MCT (AT2G02500.1); activated by Mn2+, Co2+, Ni2+, Mg2+, Ca2+; Km CTP 114 µM, 2-C-methyl-D-erythritol 4-phosphate 500 µM; evidence: experimental, PMID 10841550. Note: The pure protein has a specific activity of 67 μmol.min^-1.mg^-1 protein [PMID 10841550].
4. 4-(cytidine 5'-diphospho)-2-C-methyl-D-erythritol + ATP => H+ + 2-phospho-4-(cytidine 5'-diphospho)-2-C-methyl-D-erythritol + ADP (EC 2.7.1.148; 2.7.1.148-RXN)
   enzyme: 4-(cytidine 5'-diphospho)-2-C-methyl-D-erythritol kinase, encoded by AT2G26930.1; located in chloroplast; evidence: computational, PMID 12777052
5. 2-phospho-4-(cytidine 5'-diphospho)-2-C-methyl-D-erythritol => 2-C-methyl-D-erythritol-2,4-cyclodiphosphate + CMP (EC 4.6.1.12; RXN0-302)
   enzyme: 2C-methyl-D-erythritol 2,4-cyclodiphosphate synthase, encoded by IspF (AT1G63970.1); evidence: computational, experimental, PMID 16231155
6. 2-C-methyl-D-erythritol-2,4-cyclodiphosphate + 2 reduced ferredoxin [iron-sulfur] cluster + H+ => (E)-4-hydroxy-3-methylbut-2-en-1-yl diphosphate + 2 oxidized ferredoxin [iron-sulfur] cluster + H2O (EC 1.17.7.1; RXN0-882)
   enzyme: 4-hydroxy-3-methylbut-2-en-1-yl diphosphate synthase, encoded by GcpE (AT5G60600.1); evidence: computational, experimental, PMID 11943178, 15650872
7. (E)-4-hydroxy-3-methylbut-2-en-1-yl diphosphate + 2 reduced ferredoxin [iron-sulfur] cluster + 2 H+ => isopentenyl diphosphate + 2 oxidized ferredoxin [iron-sulfur] cluster + H2O (EC 1.17.7.4; ISPH2-RXN; location: plastid stroma)
   enzyme: 1-hydroxy-2-methyl-2-(E)-butenyl 4-diphosphate reductase, encoded by IspH (AT4G34350.1); located in plastid stroma; evidence: experimental, PMID 15863698
8. isopentenyl diphosphate <=> dimethylallyl diphosphate (EC 5.3.3.2; IPPISOM-RXN)
   enzyme: isopentenyl-diphosphate delta-isomerase, encoded by IPP2 (AT3G02780.1); evidence: experimental, PMID 9484444
   enzyme: isopentenyl-diphosphate Δ-isomerase, encoded by AT1G79690.1; evidence: computational
   enzyme: isopentenyl diphosphate isomerase, encoded by IPP1 (AT5G16440.1), IPP2 (AT3G02780.1); evidence: experimental, PMID 9484444
   enzyme: isopentenyl-diphosphate delta-isomerase, encoded by IPP1 (AT5G16440.1); evidence: experimental, PMID 18319397, 9484444
9. (E)-4-hydroxy-3-methylbut-2-en-1-yl diphosphate + 2 reduced ferredoxin [iron-sulfur] cluster + 2 H+ => dimethylallyl diphosphate + 2 oxidized ferredoxin [iron-sulfur] cluster + H2O (EC 1.17.7.4; RXN0-884; location: plastid stroma)
   enzyme: 1-hydroxy-2-methyl-2-(E)-butenyl 4-diphosphate reductase, encoded by IspH (AT4G34350.1); located in plastid stroma; evidence: experimental, PMID 15863698
   follows step 6

Genes (14): DXPS3, CLA1, DXPS1, DXR, AT2G02497, ISPD, CDPMEK, ISPF, HDS, HDR, IPP2, NUDT3, IPP1, FdC1

Identifier: PWY-7560
Synonyms: nonmevalonate isopentenyl diphosphate biosynthesis; methylerythritol phosphate degradation; MEP degradation; deoxyxylulose phosphate pathway; DOXP pathway; Rohmer pathway; isopentenyl diphosphate biosynthesis -- mevalonate-independent; nonmevalonate isoprenoid pathway; MEP pathway
Pathway class: Methylerythritol Phosphate Pathways
Linked pathways: pyruvate -> Glycolysis; D-glyceraldehyde 3-phosphate -> Glycolysis; dimethylallyl diphosphate -> geranyl diphosphate biosynthesis; isopentenyl diphosphate -> geranyl diphosphate biosynthesis -> Polyprenyl Biosynthesis
Evidence: experimental
References: PMID 23451776

Summary:
General Background

The biosynthesis of isopentenyl diphosphate (IPP) can occur via two distinct routes: the mevalonate pathway I (MVA pathway) and the methylerythritol phosphate pathway I (MEP pathway, this pathway) [PMID 11078528]. In the former, IPP is synthesized from the condensation of three acetyl-CoA molecules; in the MEP pathway IPP is synthesized via the condensation of pyruvate and D-glyceraldehyde 3-phosphate.

For many years, the MVA pathway was considered to be the sole source of IPP in all living organisms. However, several inconsistencies led to the discovery of the MEP pathway in bacteria and plants. In plants the MVA pathway is located in the cytosol whilst the MEP pathway is found in plastids. The MEP pathway is present in most eubacteria, unicellular green algae, the chloroplasts of phototrophic organisms and some unicellular eukaryotes related to photosynthetic phyla, such as the Plasmodium parasites [PMID 15473867].

About This Pathway

Isopentenyl diphosphate (IPP) and its isomer dimethylallyl diphosphate (DMAPP) are the fundamental units in isoprenoid biosynthesis. Both are produced from D-glyceraldehyde 3-phosphate and pyruvate via this pathway.

D-glyceraldehyde-3-phosphate and pyruvate are initially combined to yield 1-deoxy-D-xylulose 5-phosphate (DOXP). DOXP is then rearranged and reduced to generate the pathway's namesake compound, 2-C-methyl-D-erythritol 4-phosphate (MEP). Interestingly, two rather different enzymes, that share no sequence homology, are able to catalyze this reaction - the DXR enzymes, and the DRL (DXR-like) enzymes [PMID 20660776].

In the third reaction MEP is converted into 4-(cytidine 5'-diphospho)-2-C-methyl-D-erythritol, which is subsequently phosphorylated at the 2 position hydroxy group, yielding 2-phospho-4-(cytidine 5'-diphospho)-2-C-methyl-D-erythritol. This product is then converted into 2-C-methyl-D-erythritol-2,4-cyclodiphosphate. Subsequently, it is reduced to generate (E)-4-hydroxy-3-methylbut-2-en-1-yl diphosphate [PMID 12198182].

This diphosphate compound is converted by a single enzyme into a 5-6:1 ratio of IPP and DMAPP in the final step. In Escherichia coli this ratio is subsequently adjusted to 3:7 by isopentenyl diphosphate isomerase. IPP and DMAPP serve as the basic building blocks of polyisoprenoid biosynthesis. 

The difference between this pathway variant and the bacterial variant described in methylerythritol phosphate pathway I is the conversion of (E)-4-hydroxy-3-methylbut-2-en-1-yl diphosphate to 2-C-methyl-D-erythritol-2,4-cyclodiphosphate. In this variant, that enzyme utilizes ferredoxin as the electron donor (EC 1.17.7.1), while in the other variant the enzyme utilizes flavodoxin (EC 1.17.7.b).

This pathway, which is not present in humans, is involved in production of phosphate-containing antigens recognized by γ-δ T lymphocytes [PMID 11675382].
